Glycan: GM1-lyso, dide-N-Ac
KEGG glycan G05368
Also called: (Gal)2 (GalN)1 (Glc)1 (Neu)1

[Properties]
* Mass: 914.8
* Composition: (Gal)2 (GalN)1 (Glc)1 (Neu)1

[Cross-references]
* CCSD
* GlyTouCan: G21701QG
* JCGGDB: JCGG-STR011608
